Resivit (cpd03503) in ModelSEED biochemistry

formula C15H14O7, charge 0, mass 306.0; SMILES Oc1cc(O)c2c(c1)O[C@H](c1ccc(O)c(O)c1)[C@@H](O)[C@H]2O; InChIKey SBZWTSHAFILOTE-SOUVJXGZSA-N

Synonyms: (2R,3S,4S)-leucocyanidin; (2R,3S,4S)-2-(3,4-dihydroxyphenyl)-3,4-dihydro-2H-chromene-3,4,5,7-tetrol; 2,3-trans-3,4-cis-leucocyanidin; 2,3-trans-3,4-cis-Leucocyanidin; 2-(3,4-Dihydroxyphenyl)-3,4-dihydro-2H-1-benzopyran-3,4,5,7-tetrol; 2r-(3,4-dihydroxyphenyl)chromane-3t,4t,5,7-tetrol; 3,3',4,4',5,7-Flavanhexol; 3,4-Cyanidiol

KEGG C05906; MetaCyc CPD-590; ChEBI 11412

Formed in:
- H2O => Resivit (rxn24616)
- NADP + Cianidanol => NADPH + Resivit (rxn30794)
Consumed in:
- NADP + Resivit <=> NADPH + H+ + Taxifolin (rxn02598, EC 1.1.1.219)
- O2 + 2-Oxoglutarate + Resivit => 2 H2O + CO2 + Succinate + H+ + IdB 1027 (rxn03411, EC 1.14.11.-, 1.14.11.19)
- O2 + 2-Oxoglutarate + Resivit => H2O + CO2 + Succinate + Taxifolin (rxn03989, EC 1.14.11.19)
- NADPH + H+ + Resivit => H2O + NADP + Cianidanol (rxn04387, EC 1.17.1.3)
- O2 + 2-Oxoglutarate + Resivit => H2O + CO2 + Succinate + cis-Dihydroquercetin (rxn05094, EC 1.14.11.19)
- O2 + 2-Oxoglutarate + Resivit => H2O + CO2 + Succinate + Dihydroquercetins (rxn17062, EC 1.14.11.19)
- O2 + 2-Oxoglutarate + Resivit => CO2 + Succinate + IdB 1027 (rxn30864)
- O2 + 2-Oxoglutarate + Resivit => H2O + CO2 + Succinate + 3 H+ + IdB 1027 (rxn31465)
- O2 + 2-Oxoglutarate + Resivit => H2O + CO2 + Succinate + H+ + (4S)-2,3-dehydro-leucocyanidin (rxn46943)
- O2 + 2-Oxoglutarate + Resivit => H2O + CO2 + Succinate + H+ + (4S)-2,3-dehydroleucocyanidin (rxn48645)